MNXR117046: O-citryl-ethanolamine:diaminobutyrate ligase

Reaction: diphosphate + H(+) + AMP + diaminobutyryl-citryl-ethanolamine = ATP + L-2,4-diaminobutanoate + O-citryl-ethanolamine
Mass and charge balanced.
Compounds:
- diphosphate (MNXM11; chebi:33019), HO7P2, charge -3, SMILES [H]OP(=O)([O-])OP(=O)([O-])[O-]
- H(+) (MNXM1; mnx:PROTON), H, charge 1, SMILES [H+]
- AMP (MNXM728294; chebi:456215), C10H12N5O7P, charge -2, SMILES NC1=NC=NC2=C1N=CN2[C@@H]1O[C@H](COP(=O)([O-])[O-])[C@@H](O)[C@H]1O
- diaminobutyryl-citryl-ethanolamine (MNXM8538; metacycM:CPD-12578), C12H21N3O8, charge 0, SMILES [NH3+]CCOC(=O)CC(O)(CC(=O)NCCC([NH3+])C(=O)[O-])C(=O)[O-]
- ATP (MNXM3; chebi:30616), C10H12N5O13P3, charge -4, SMILES NC1=NC=NC2=C1N=CN2[C@@H]1O[C@H](COP(=O)([O-])OP(=O)([O-])OP(=O)([O-])[O-])[C@@H](O)[C@H]1O
- L-2,4-diaminobutanoate (MNXM840; chebi:58761), C4H11N2O2, charge 1, SMILES [NH3+]CC[C@H]([NH3+])C(=O)[O-]
- O-citryl-ethanolamine (MNXM8952; metacycM:CPD-12577), C8H12NO7, charge -1, SMILES [NH3+]CCOC(=O)CC(O)(CC(=O)[O-])C(=O)[O-]
EC numbers: 6.3.2

The same reaction in each source database:
- MetaCyc RXN-11610: O-citryl-ethanolamine + ATP + L-2,4-diaminobutanoate => H+ + diaminobutyryl-citryl-ethanolamine + AMP + diphosphate
- ModelSEED rxn21988 (O-citryl-ethanolamine:diaminobutyrate ligase; RXN-11610.c): ATP + L-2,4-Diaminobutyrate + O-citryl-ethanolamine = PPi + AMP + 2 H+ + diaminobutyryl-citryl-ethanolamine
